EC 1.8.1.20: 4,4'-dithiodibutanoate disulfide reductase

Reaction catalysed:
- 2 4-sulfanylbutanoate + NAD(+) = 4,4'-disulfanyldibutanoate + NADH + H(+)
Class: Oxidoreductases (EC 1.-.-.-) > Acting on a sulfur group of donors (EC 1.8.-.-) > With NAD(+) or NADP(+) as acceptor (EC 1.8.1.-)
Rhea reactions: 2 4-sulfanylbutanoate + NAD(+) = 4,4'-disulfanyldibutanoate + NADH + H(+) (RHEA:54804)
Cofactors recorded on its proteins: FMN (1)

Swiss-Prot proteins (1 in 1 organisms):
- Rhodococcus erythropolis (Arthrobacter picolinophilus): nox (A0A0N9HP11)
